ANXA8 (annexin A8)
Signalling relations curated in SPIKE. Organism: Homo sapiens.

Interacts with: ACTA1 [PMID 16638567]